Cort
Organism: Mus musculus
Protein name: Cortistatin

Receptors in cell-cell communication lists:
1. Sstr1 (Somatostatin receptor type 1): listed by Baccin 2020, Cain 2020, CellChatDB v2, CellTalkDB, ConnectomeDB2025, LIANA mouse consensus, NeuronChatDB, NicheNet v1, OmniPath ligrecextra, Skelly 2018, Yuzwa 2016; SOMATOSTATIN signalling; secreted signaling; KEGG: mmu04080; Neuropeptide; inferred from the human pair; stimulation; secreted ligand; curators' verdict: not expressed; PMID 12145348, 9125122, 9650799, 9205124, 15333679, 11011067, 10598788
2. Sstr2 (Somatostatin receptor type 2): listed by Baccin 2020, Cain 2020, CellChatDB v2, CellTalkDB, ConnectomeDB2025, LIANA mouse consensus, NeuronChatDB, NicheNet v1, OmniPath ligrecextra, Skelly 2018, Yuzwa 2016; SOMATOSTATIN signalling; secreted signaling; KEGG: mmu04080; Neuropeptide; inferred from the human pair; stimulation; secreted ligand; curators' verdict: not expressed; PMID 12145348, 9125122, 9650799, 10598788, 15333679
3. Sstr3 (Somatostatin receptor type 3): listed by Baccin 2020, Cain 2020, CellChatDB v2, CellTalkDB, ConnectomeDB2025, LIANA mouse consensus, NeuronChatDB, NicheNet v1, OmniPath ligrecextra, Skelly 2018, Yuzwa 2016; SOMATOSTATIN signalling; secreted signaling; KEGG: mmu04080; Neuropeptide; inferred from the human pair; stimulation; secreted ligand; curators' verdict: not expressed; PMID 12145348, 9125122, 9650799, 10598788, 9205124, 15333679
4. Sstr4 (Somatostatin receptor type 4): listed by Baccin 2020, Cain 2020, CellChatDB v2, CellTalkDB, ConnectomeDB2025, LIANA mouse consensus, NeuronChatDB, NicheNet v1, Skelly 2018, Yuzwa 2016; SOMATOSTATIN signalling; secreted signaling; KEGG: mmu04080; Neuropeptide; inferred from the human pair; secreted ligand; curators' verdict: not expressed; PMID 12145348, 9125122, 9650799, 11011067, 10598788, 9205124
5. Sstr5 (Somatostatin receptor type 5): listed by Baccin 2020, Cain 2020, CellChatDB v2, CellTalkDB, ConnectomeDB2025, LIANA mouse consensus, NicheNet v1, OmniPath ligrecextra, Skelly 2018, Yuzwa 2016; SOMATOSTATIN signalling; secreted signaling; KEGG: mmu04080; inferred from the human pair; stimulation; secreted ligand; curators' verdict: not expressed; PMID 11011067, 12145348, 9125122, 9650799, 9205124, 15333679, 10598788
6. Ghsr (Growth hormone secretagogue receptor type 1): listed by Baccin 2020, Cain 2020, CellTalkDB, ConnectomeDB2025, LIANA mouse consensus, NicheNet v1, OmniPath ligrecextra, Skelly 2018, Yuzwa 2016; inferred from the human pair; stimulation; secreted ligand; curators' verdict: not expressed; PMID 17632010, 11227737, 12161511
7. Mrgprx2 (Mas-related G protein-coupled receptor member X2): listed by Cain 2020, LIANA mouse consensus, OmniPath ligrecextra, Yuzwa 2016; stimulation; PMID 34789875, 34789874, 12915402, 16111673
8. Adra2a (Alpha-2A adrenergic receptor): listed by LIANA mouse consensus, NicheNet v1, OmniPath ligrecextra; predicted; PMID 32196115
9. Mrgprb1 (Mas-related G protein-coupled receptor member B1): listed by Baccin 2020, LIANA mouse consensus, NicheNet v1; secreted ligand; curators' verdict: not expressed
10. Mtnr1a (Melatonin receptor type 1A): listed by LIANA mouse consensus, NicheNet v1, OmniPath ligrecextra; predicted; PMID 32196115
11. Grm7 (Metabotropic glutamate receptor 7): listed by LIANA mouse consensus, NicheNet v1; predicted
12. A0A0R4J1D6: listed by OmniPath ligrecextra; stimulation; PMID 9125122, 10598788, 9205124, 11011067, 9650799
13. A0A0R4J1Z0: listed by OmniPath ligrecextra; stimulation; PMID 34789875, 34789874, 12915402, 16111673
14. A0A140T8U8: listed by OmniPath ligrecextra; stimulation; PMID 34789875, 34789874, 12915402, 16111673
15. Ackr3 (Atypical chemokine receptor 3): listed by NicheNet v1; predicted
16. Adora1 (Adenosine receptor A1): listed by NicheNet v1; predicted
17. Adora3 (Adenosine receptor A3): listed by NicheNet v1; predicted
18. Adra2b (Alpha-2B adrenergic receptor): listed by NicheNet v1; predicted
19. Adra2c (Alpha-2C adrenergic receptor): listed by NicheNet v1; predicted
20. Agtr2 (Type-2 angiotensin II receptor): listed by NicheNet v1; predicted
21. Aplnr (Apelin receptor): listed by NicheNet v1; predicted
22. Bdkrb1 (B1 bradykinin receptor): listed by NicheNet v1; predicted
23. Bdkrb2 (B2 bradykinin receptor): listed by NicheNet v1; predicted
24. C3ar1 (C3a anaphylatoxin chemotactic receptor): listed by NicheNet v1; predicted
25. C5ar1 (C5a anaphylatoxin chemotactic receptor 1): listed by NicheNet v1; predicted
26. Casr (Extracellular calcium-sensing receptor): listed by NicheNet v1; predicted
27. Ccr1 (C-C chemokine receptor type 1): listed by NicheNet v1; predicted
28. Ccr10 (C-C chemokine receptor type 10): listed by NicheNet v1; predicted
29. Ccr2 (C-C chemokine receptor type 2): listed by NicheNet v1; predicted
30. Ccr3 (Probable C-C chemokine receptor type 3): listed by NicheNet v1; predicted
31. Ccr4 (C-C chemokine receptor type 4): listed by NicheNet v1; predicted
32. Ccr5 (C-C chemokine receptor type 5): listed by NicheNet v1; predicted
33. Ccr6 (C-C chemokine receptor type 6): listed by NicheNet v1; predicted
34. Ccr7 (C-C chemokine receptor type 7): listed by NicheNet v1; predicted
35. Ccr8 (C-C chemokine receptor type 8): listed by NicheNet v1; predicted
36. Ccr9 (C-C chemokine receptor type 9): listed by NicheNet v1; predicted
37. Chrm2 (Muscarinic acetylcholine receptor M2): listed by NicheNet v1; predicted
38. Chrm4 (Muscarinic acetylcholine receptor M4): listed by NicheNet v1; predicted
39. Cnr1 (Cannabinoid receptor 1): listed by NicheNet v1; predicted
40. Cnr2 (Cannabinoid receptor 2): listed by NicheNet v1; predicted
41. Cxcr1 (C-X-C chemokine receptor type 1): listed by NicheNet v1; predicted
42. Cxcr2 (C-X-C chemokine receptor type 2): listed by NicheNet v1; predicted
43. Cxcr3 (C-X-C chemokine receptor type 3): listed by NicheNet v1; predicted
44. Cxcr4 (C-X-C chemokine receptor type 4): listed by NicheNet v1; predicted
45. Cxcr5 (C-X-C chemokine receptor type 5): listed by NicheNet v1; predicted
46. Cxcr6 (C-X-C chemokine receptor type 6): listed by NicheNet v1; predicted
47. Drd2 (Dopamine receptor D2): listed by NicheNet v1; predicted
48. Drd3 (Dopamine receptor D3): listed by NicheNet v1; predicted
49. Drd4 (Dopamine receptor D4): listed by NicheNet v1; predicted
50. E9QNZ7: listed by OmniPath ligrecextra; stimulation; PMID 34789875, 34789874, 12915402, 16111673
51. Fpr1 (N-formyl peptide receptor 1): listed by NicheNet v1; predicted
52. Fpr2 (Formyl peptide receptor 2): listed by NicheNet v1; predicted
53. G3UW97: listed by OmniPath ligrecextra; stimulation; PMID 34789875, 34789874, 12915402, 16111673
54. G5E8D5: listed by OmniPath ligrecextra; PMID 32196115
55. Gabbr1 (Gamma-aminobutyric acid type B receptor subunit 1): listed by NicheNet v1; predicted
56. Gabbr2 (Gamma-aminobutyric acid type B receptor subunit 2): listed by NicheNet v1; predicted
57. Galr1 (Galanin receptor type 1): listed by NicheNet v1; predicted
58. Galr2 (Galanin receptor type 2): listed by NicheNet v1; predicted
59. Galr3 (Galanin receptor type 3): listed by NicheNet v1; predicted
60. Gper1 (G protein-coupled estrogen receptor 1): listed by NicheNet v1; predicted
61. Gpr17 (Uracil nucleotide/cysteinyl leukotriene receptor): listed by NicheNet v1; predicted
62. Gpr18 (N-arachidonyl glycine receptor): listed by NicheNet v1; predicted
63. Gpr55 (G protein-coupled receptor 55): listed by NicheNet v1; predicted
64. Grm2 (Metabotropic glutamate receptor 2): listed by NicheNet v1; predicted
65. Grm3 (Metabotropic glutamate receptor 3): listed by NicheNet v1; predicted
66. Grm4 (Metabotropic glutamate receptor 4): listed by NicheNet v1; predicted
67. Grm6 (Metabotropic glutamate receptor 6): listed by NicheNet v1; predicted
68. Grm8 (Metabotropic glutamate receptor 8): listed by NicheNet v1; predicted
69. H3BKL3: listed by OmniPath ligrecextra; stimulation; PMID 34789875, 34789874, 12915402, 16111673
70. Hcar1 (Hydroxycarboxylic acid receptor 1): listed by NicheNet v1; predicted
71. Hcar2 (Hydroxycarboxylic acid receptor 2): listed by NicheNet v1; predicted
72. Hrh3 (Histamine H3 receptor): listed by NicheNet v1; predicted
73. Hrh4 (Histamine H4 receptor): listed by NicheNet v1; predicted
74. Htr1a (5-hydroxytryptamine receptor 1A): listed by NicheNet v1; predicted
75. Htr1b (5-hydroxytryptamine receptor 1B): listed by NicheNet v1; predicted
76. Htr1d (5-hydroxytryptamine receptor 1D): listed by NicheNet v1; predicted
77. Htr1f (5-hydroxytryptamine receptor 1F): listed by NicheNet v1; predicted
78. Htr5a (5-hydroxytryptamine receptor 5A): listed by NicheNet v1; predicted
79. Lpar1 (Lysophosphatidic acid receptor 1): listed by NicheNet v1; predicted
80. Lpar2 (Lysophosphatidic acid receptor 2): listed by NicheNet v1; predicted
81. Lpar3 (Lysophosphatidic acid receptor 3): listed by NicheNet v1; predicted
82. Lpar5 (Lysophosphatidic acid receptor 5): listed by NicheNet v1; predicted
83. Mchr1 (Melanin-concentrating hormone receptor 1): listed by NicheNet v1; predicted
84. Mrgpra1 (Mas-related G protein-coupled receptor member A1): listed by ConnectomeDB2025; inferred from the human pair; PMID 12915402, 16111673
85. Mrgpra4 (Mas-related G protein-coupled receptor member A4): listed by OmniPath ligrecextra; stimulation; PMID 34789875, 34789874, 12915402, 16111673
86. Mrgpra6 (Mas-related G protein-coupled receptor member A6): listed by OmniPath ligrecextra; stimulation; PMID 34789875, 34789874, 12915402, 16111673
87. Mrgprx1 (Mas-related G protein-coupled receptor member X1): listed by OmniPath ligrecextra; stimulation; PMID 34789875, 34789874, 12915402, 16111673
88. Mtnr1b (Melatonin receptor type 1B): listed by NicheNet v1; predicted
89. Nmur1 (Neuromedin-U receptor 1): listed by NicheNet v1; predicted
90. Nmur2 (Neuromedin-U receptor 2): listed by NicheNet v1; predicted
91. Npbwr1 (Neuropeptides B/W receptor type 1): listed by NicheNet v1; predicted
92. Npy1r (Neuropeptide Y receptor type 1): listed by NicheNet v1; predicted
93. Npy2r (Neuropeptide Y receptor type 2): listed by NicheNet v1; predicted
94. Npy4r (Neuropeptide Y receptor type 4): listed by NicheNet v1; predicted
95. Npy5r (Neuropeptide Y receptor type 5): listed by NicheNet v1; predicted
96. Oprd1 (Delta-type opioid receptor): listed by NicheNet v1; predicted
97. Oprk1 (Kappa-type opioid receptor): listed by NicheNet v1; predicted
98. Oprl1 (Nociceptin receptor): listed by NicheNet v1; predicted
99. Oprm1 (Mu-type opioid receptor): listed by NicheNet v1; predicted
100. Oxgr1 (2-oxoglutarate receptor 1): listed by NicheNet v1; predicted
101. P2ry12 (P2Y purinoceptor 12): listed by NicheNet v1; predicted
102. P2ry13 (P2Y purinoceptor 13): listed by NicheNet v1; predicted
103. P2ry14 (P2Y purinoceptor 14): listed by NicheNet v1; predicted
104. P2ry4 (P2Y purinoceptor 4): listed by NicheNet v1; predicted
105. Ptgdr2 (Prostaglandin D2 receptor 2): listed by NicheNet v1; predicted
106. Ptger3 (Prostaglandin E2 receptor EP3 subtype): listed by NicheNet v1; predicted
107. Rxfp3 (Relaxin-3 receptor 1): listed by NicheNet v1; predicted
108. Rxfp4 (Relaxin-3 receptor 2): listed by NicheNet v1; predicted
109. S1pr1 (Sphingosine 1-phosphate receptor 1): listed by NicheNet v1; predicted
110. S1pr2 (Sphingosine 1-phosphate receptor 2): listed by NicheNet v1; predicted
111. S1pr3 (Sphingosine 1-phosphate receptor 3): listed by NicheNet v1; predicted
112. S1pr4 (Sphingosine 1-phosphate receptor 4): listed by NicheNet v1; predicted
113. S1pr5 (Sphingosine 1-phosphate receptor 5): listed by NicheNet v1; predicted
114. Sucnr1 (Succinate receptor 1): listed by NicheNet v1; predicted
115. Tas2r108: listed by NicheNet v1; predicted
116. Tas2r114 (Taste receptor type 2 member 114): listed by NicheNet v1; predicted
117. Tas2r118: listed by NicheNet v1; predicted
118. Tas2r119 (Taste receptor type 2 member 119): listed by NicheNet v1; predicted
119. Tas2r120 (Taste receptor type 2 member 120): listed by NicheNet v1; predicted
120. Tas2r121: listed by NicheNet v1; predicted
121. Tas2r126: listed by NicheNet v1; predicted
122. Tas2r130: listed by NicheNet v1; predicted
123. Tas2r135 (Taste receptor type 2 member 135): listed by NicheNet v1; predicted
124. Tas2r136 (Taste receptor type 2 member 136): listed by NicheNet v1; predicted
125. Tas2r137: listed by NicheNet v1; predicted
126. Tas2r138: listed by NicheNet v1; predicted
127. Tas2r139: listed by NicheNet v1; predicted
128. Tas2r140 (Taste receptor type 2 member 140): listed by NicheNet v1; predicted
129. Tas2r144: listed by NicheNet v1; predicted